MNXR164820: reaction in the MetaNetX namespace

Reaction: adenosine 3',5'-bisphosphate + H(+) + 7-deoxycylindrospermopsin = 3'-phosphoadenylyl sulfate + desulfo-7-deoxycylindrospermopsin
Mass and charge balanced.
Compounds:
- adenosine 3',5'-bisphosphate (MNXM1103458; chebi:58343), C10H11N5O10P2, charge -4, SMILES NC1=NC=NC2=C1N=CN2[C@@H]1O[C@H](COP(=O)([O-])[O-])[C@@H](OP(=O)([O-])[O-])[C@H]1O
- H(+) (MNXM1; mnx:PROTON), H, charge 1, SMILES [H+]
- 7-deoxycylindrospermopsin (MNXM747300; chebi:143706), C15H21N5O6S, charge 0, SMILES C[C@H]1[C@@H](OS(=O)(=O)[O-])C[C@@H]2C[C@H](CC3=CC(=O)NC(=O)N3)NC3=[N+]2[C@@H]1CN3
- 3'-phosphoadenylyl sulfate (MNXM1104555; chebi:58339), C10H11N5O13P2S, charge -4, SMILES NC1=NC=NC2=C1N=CN2[C@@H]1O[C@H](COP(=O)([O-])OS(=O)(=O)[O-])[C@@H](OP(=O)([O-])[O-])[C@H]1O
- desulfo-7-deoxycylindrospermopsin (MNXM819380; metacycM:CPD-22144), C15H22N5O3, charge 1, SMILES C[C@@H]1[C@H]2CNC3=[N+]2[C@@H](C[C@H](CC2=CC(=O)NC(=O)N2)N3)C[C@@H]1O
EC numbers: 2.8.2

The same reaction in each source database:
- MetaCyc RXN-20449: 3'-phosphoadenylyl-sulfate + desulfo-7-deoxycylindrospermopsin => adenosine 3',5'-bisphosphate + 7-deoxycylindrospermopsin + H+
